Ligand: lartesertib
Type: synthetic organic

Targets:
- ATM serine/threonine kinase [ATM] (inhibitor, inhibition, selective; pIC50 9.7; human)
- protein kinase, DNA-activated, catalytic subunit [PRKDC] (inhibitor, inhibition; pIC50 6.2; human)